RHEA:58072: a 4,5-didehydrojasmonate + NADPH + H(+) = a jasmonate + NADP(+)

Left side:
- a 4,5-didehydrojasmonate [4,5-didehydrojasmonate]: CHEBI:142502; formula C12H15O3, charge -1; SMILES CC/C=C\CC1C(=O)C=CC1CC(=O)[O-]
- NADPH [NADPH(4−)]: CHEBI:57783; formula C21H26N7O17P3, charge -4; SMILES NC(=O)C1=CN([C@@H]2O[C@H](COP(=O)([O-])OP(=O)([O-])OC[C@H]3O[C@@H](n4cnc5c(N)ncnc54)[C@H](OP(=O)([O-])[O-])[C@@H]3O)[C@@H](O)[C@H]2O)C=CC1
- H(+) [hydron]: CHEBI:15378; formula H, charge 1; SMILES [H+]
Right side:
- a jasmonate [jasmonic acid anion]: CHEBI:136184; formula C12H17O3, charge -1; SMILES CC/C=C\CC1C(=O)CCC1CC(=O)[O-]
- NADP(+) [NADP(3−)]: CHEBI:58349; formula C21H25N7O17P3, charge -3; SMILES NC(=O)c1ccc[n+]([C@@H]2O[C@H](COP(=O)([O-])OP(=O)([O-])OC[C@H]3O[C@@H](n4cnc5c(N)ncnc54)[C@H](OP(=O)([O-])[O-])[C@@H]3O)[C@@H](O)[C@H]2O)c1
Reaction SMILES (left to right): CC/C=C\CC1C(=O)C=CC1CC(=O)[O-].NC(=O)C1=CN([C@@H]2O[C@H](COP(=O)([O-])OP(=O)([O-])OC[C@H]3O[C@@H](N4C=NC5=C4N=CN=C5N)[C@H](OP(=O)([O-])[O-])[C@@H]3O)[C@@H](O)[C@H]2O)C=CC1.[H+]>>CC/C=C\CC1C(=O)CCC1CC(=O)[O-].NC(=O)C1=CC=C[N+]([C@@H]2O[C@H](COP(=O)([O-])OP(=O)([O-])OC[C@H]3O[C@@H](N4C=NC5=C4N=CN=C5N)[C@H](OP(=O)([O-])[O-])[C@@H]3O)[C@@H](O)[C@H]2O)=C1
Status: approved, chemically balanced.

Enzymes curated in Swiss-Prot (1 proteins, 1 organisms):
- Arabidopsis thaliana (Mouse-ear cress): OPR2, 12-oxophytodienoate reductase 2 (Q8GYB8; experimental; PMID:29291349)

Literature: PMID:29291349
